Organism: Escherichia coli K-12 MG1655
EC: 2.5.1.54
General function: Involved in catalytic activity
Specific function: Stereospecific condensation of phosphoenolpyruvate (PEP) and D-erythrose-4-phosphate (E4P) giving rise to 3-deoxy-D- arabino-heptulosonate-7-phosphate (DAHP)

## Pathways
Metabolic pathways (eco01100); Phenylalanine, tyrosine and tryptophan biosynthesis (ec00400)

## Metabolites
2-Dehydro-3-deoxy-D-arabino-heptonate 7-phosphate; 3-deoxy-D-arabino-heptulosonate-7-phosphate; D-Erythrose 4-phosphate; Inorganic phosphate; Phosphate; Phosphoenolpyruvic acid; Water

## Gene Ontology
Function: 3-deoxy-7-phosphoheptulonate synthase activity; catalytic activity; transferase activity; transferase activity, transferring alkyl or aryl (other than methyl) groups
Process: aromatic amino acid family biosynthetic process; biosynthetic process; cellular amino acid and derivative metabolic process; cellular amino acid biosynthetic process; cellular amino acid metabolic process; cellular metabolic process; metabolic process

## References
PMID 9097039, PMID 9278503, PMID 16738553, PMID 1677907, PMID 2903857, PMID 6167722

Protein: Phospho-2-dehydro-3-deoxyheptonate aldolase, Trp-sensitive (aroH, b1704, UniProt P00887); also called 3-deoxy-D-arabino-heptulosonate 7-phosphate synthase, DAHP synthase, Phospho-2-keto-3-deoxyheptonate aldolase